# Saupirin
KEGG compound C09547

Properties:
* Formula: C19H22O6
* Exact mass: 346.1416
* Mol weight: 346.37

Classification:
* Phytochemical compounds > Terpenoids > Sesquiterpenoids (C15) > Guaianolide

Cross-references:
* CAS: 35932-39-9
* PubChem: 11738
* ChEBI: 9042
* KNApSAcK: C00003366
* J-GLOBAL: J18.487J
